MNXR166156: beta-galactoside alpha-(2,6)-sialyltransferase

Reaction: CMP (MNXM1103302) + N-acetyl-alpha-neuraminyl-(2->6)-beta-D-galactosyl-(1->4)-beta-D-glucosyl-(1<->1)-ceramide (MNXM735285) = CMP-N-acetyl-beta-neuraminate (MNXM1103953) + a beta-D-Gal-(1->4)-beta-D-Glc-(1<->1)-Cer(d18:1(4E)) (MNXM1108011)
Not balanced or not checked.
Compounds:
- CMP (MNXM1103302; chebi:60377), C9H12N3O8P, charge -2, SMILES NC1=NC(=O)N([C@@H]2O[C@H](COP(=O)([O-])[O-])[C@@H](O)[C@H]2O)C=C1
- N-acetyl-alpha-neuraminyl-(2->6)-beta-D-galactosyl-(1->4)-beta-D-glucosyl-(1<->1)-ceramide (MNXM735285; chebi:60079), C42H72N2O21*, charge -1, SMILES [*]C(=O)N[C@@H](CO[C@@H]1O[C@H](CO)[C@@H](O[C@@H]2O[C@H](CO[C@]3(C(=O)[O-])C[C@H](O)[C@@H](NC(C)=O)[C@H]([C@H](O)[C@H](O)CO)O3)[C@H](O)[C@H](O)[C@H]2O)[C@H](O)[C@H]1O)[C@H](O)/C=C/CCCCCCCCCCCCC
- CMP-N-acetyl-beta-neuraminate (MNXM1103953; chebi:57812), C20H29N4O16P, charge -2, SMILES CC(=O)N[C@H]1[C@H]([C@H](O)[C@H](O)CO)O[C@](OP(=O)([O-])OC[C@H]2O[C@@H](N3C=CC(N)=NC3=O)[C@H](O)[C@@H]2O)(C(=O)[O-])C[C@@H]1O
- a beta-D-Gal-(1->4)-beta-D-Glc-(1<->1)-Cer(d18:1(4E)) (MNXM1108011; chebi:17950), C31H56NO13*, charge 0, SMILES [*]C(=O)N[C@@H](CO[C@@H]1O[C@H](CO)[C@@H](O[C@@H]2O[C@H](CO)[C@H](O)[C@H](O)[C@H]2O)[C@H](O)[C@H]1O)[C@H](O)/C=C/CCCCCCCCCCCCC
EC numbers: 2.4.3.1 (beta-galactoside alpha-(2,6)-sialyltransferase)

The same reaction in each source database:
- Rhea 21552: a beta-D-Gal-(1->4)-beta-D-Glc-(1<->1)-Cer(d18:1(4E)) + CMP-N-acetyl-beta-neuraminate = N-acetyl-alpha-neuraminyl-(2->6)-beta-D-galactosyl-(1->4)-beta-D-glucosyl-(1<->1)-ceramide + CMP + H(+)
